Reaction: hexadecanoyl-CoA + Myosin light chain = CoA + O-hexadecanoyl-L-serine residue
Not balanced or not checked.
Compounds:
- hexadecanoyl-CoA (MNXM1106160; chebi:57379), C37H62N7O17P3S, charge -4, SMILES CCCCCCCCCCCCCCCC(=O)SCCNC(=O)CCNC(=O)[C@H](O)C(C)(C)COP(=O)([O-])OP(=O)([O-])OC[C@H]1O[C@@H](N2C=NC3=C2N=CN=C3N)[C@H](O)[C@@H]1OP(=O)([O-])[O-]
- Myosin light chain (MNXM96087; keggC:C01003), C4H6N2O3*2, charge 0, SMILES [*]NC(=O)[C@H](CO)NC([*])=O
- CoA (MNXM727276; chebi:57287), C21H32N7O16P3S, charge -4, SMILES CC(C)(COP(=O)([O-])OP(=O)([O-])OC[C@H]1O[C@@H](N2C=NC3=C2N=CN=C3N)[C@H](O)[C@@H]1OP(=O)([O-])[O-])[C@@H](O)C(=O)NCCC(=O)NCCS
- O-hexadecanoyl-L-serine residue (MNXM736826; chebi:140185), C19H35NO3*2, charge 0, SMILES [*]N[C@@H](COC(=O)CCCCCCCCCCCCCCC)C([*])=O

The same reaction in each source database:
- ModelSEED: Palmitoyl-CoA + Myosin light chain = CoA + O-Palmitoylglycoprotein

Names: glycoprotein O-fatty-acyltransferase
EC numbers: 2.3.1.142 (glycoprotein O-fatty-acyltransferase)
Source identifiers: ModelSEED rxn42036
MetaNetX MNXR184379
